MNXR145344: L-amino acid ligase (Thr-Thr)

Reaction: 2 L-threonine (MNXM142) + ATP (MNXM3) = ADP (MNXM40333) + Thr-Thr (MNXM732648) + phosphate (MNXM9)
Not balanced or not checked.
Compounds:
- L-threonine (MNXM142; chebi:57926), C4H9NO3, charge 0, SMILES C[C@@H](O)[C@H]([NH3+])C(=O)[O-]
- ATP (MNXM3; chebi:30616), C10H12N5O13P3, charge -4, SMILES NC1=NC=NC2=C1N=CN2[C@@H]1O[C@H](COP(=O)([O-])OP(=O)([O-])OP(=O)([O-])[O-])[C@@H](O)[C@H]1O
- ADP (MNXM40333; chebi:456216), C10H12N5O10P2, charge -3, SMILES NC1=NC=NC2=C1N=CN2[C@@H]1O[C@H](COP(=O)([O-])OP(=O)([O-])[O-])[C@@H](O)[C@H]1O
- Thr-Thr (MNXM732648; seedM:cpd15639)
- phosphate (MNXM9; chebi:43474), HO4P, charge -2, SMILES [H]OP(=O)([O-])[O-]

The same reaction in each source database:
- ModelSEED rxn09898 (L-amino acid ligase (Thr-Thr); LAAL10): ATP + 2 L-Threonine = ADP + Phosphate + H+ + Thr-Thr
